Glycogen biosynthesis in Sulfurihydrogenibium sp. (strain YO3AOP1)

Class: Glycan biosynthesis

Member: Glycogen synthase, gene glgA (SYO3AOP1_1386), UniProt B2V5P9, EC 2.4.1.21
  [(1->4)-alpha-D-glucosyl](n) + ADP-alpha-D-glucose = [(1->4)-alpha-D-glucosyl](n+1) + ADP + H(+) [RHEA:18189]
  Function: Synthesizes alpha-1,4-glucan chains using ADP-glucose.
  Evidence for the pathway: by sequence model
